MNXR185335: ceramide glucosyltransferase

Reaction: UDP + an N-acyl-beta-D-glucosyl-(1<->1')-sphinganine = UDP-alpha-D-glucose + CPD3DJ-82
Not balanced or not checked.
Compounds:
- UDP (MNXM1102128; chebi:58223), C9H11N2O12P2, charge -3, SMILES O=C1C=CN([C@@H]2O[C@H](COP(=O)([O-])OP(=O)([O-])[O-])[C@@H](O)[C@H]2O)C(=O)N1
- an N-acyl-beta-D-glucosyl-(1<->1')-sphinganine (MNXM114351; chebi:82919), C25H48NO8*, charge 0, SMILES [*]C(=O)N[C@@H](CO[C@@H]1O[C@H](CO)[C@@H](O)[C@H](O)[C@H]1O)[C@H](O)CCCCCCCCCCCCCCC
- UDP-alpha-D-glucose (MNXM1364019; chebi:58885), C15H22N2O17P2, charge -2, SMILES O=C1C=CN([C@@H]2O[C@H](COP(=O)([O-])OP(=O)([O-])O[C@H]3O[C@H](CO)[C@@H](O)[C@H](O)[C@H]3O)[C@@H](O)[C@H]2O)C(=O)N1
- CPD3DJ-82 (MNXM507086; seedM:cpd26597), C19H38NO3*, charge 0, SMILES [*]C(=O)N[C@@H](CO)[C@H](O)CCCCCCCCCCCCCCC
EC numbers: 2.4.1.80 (ceramide glucosyltransferase)

The same reaction in each source database:
- ModelSEED rxn43727: UDP-glucose + CPD3DJ-82 = UDP + Glucosyl-acyl-sphinganines
